Reaction catalysed:
- holo-[peptidyl-carrier protein] + L-glutamate + ATP = L-glutamyl-[peptidyl-carrier protein] + AMP + diphosphate
Rhea reactions: holo-[peptidyl-carrier protein] + L-glutamate + ATP = L-glutamyl-[peptidyl-carrier protein] + AMP + diphosphate (RHEA:62452)
Cofactors recorded on its proteins: pantetheine 4'-phosphate (1)

Swiss-Prot proteins (1 in 1 organisms):
- Pseudomonas aeruginosa (strain ATCC 15692 / DSM 22644 / CIP 104116 / JCM 14847 / LMG 12228 / 1C / PRS 101 / PAO1): ambE (Q9I1H3)

This is EC 6.2.1.68, L-glutamate--[L-glutamyl-carrier protein] ligase.
Class: Ligases (EC 6.-.-.-) > Forming carbon-sulfur bonds (EC 6.2.-.-) > Acid--thiol ligases (EC 6.2.1.-)
Comments:
- The adenylation domain of the enzyme catalyzes the activation of L-glutamate to (L-glutamyl)adenylate, followed by the transfer of the activated compound to the free thiol of a phosphopantetheine arm of a peptidyl-carrier protein domain.
- The peptidyl-carrier protein domain may be part of the same protein, or of a different protein.
- This activity is often found as part of a larger non-ribosomal peptide synthase.
